Regulon: mini-ykkC regulon
Species: Klebsiella pneumoniae subsp. pneumoniae MGH 78578
Database: RegPrecise 3
Biological process: Multidrug resistance
Regulator family: RF01068
Regulog: mini-ykkC - Enterobacteriales
Regulator type: RNA regulatory element
Size: 1 genes in 1 operons
Method: comparative genomics reconstruction; positions are relative to the first gene's start codon

Regulated operons:
- ykkC. Element: TTACGGGACGACCCG... at -57 (score 41.5). Genes: ykkC (KPN_04548): Quaternary ammonium compound-resistance protein sugE.
